Reaction catalysed:
- hydrolysis of (1->4)-alpha-D-glucosidic linkages in polysaccharides so as to remove successive alpha-maltose residues from the non-reducing ends of the chains
Cofactors recorded on its proteins: Ca(2+) (2)

Swiss-Prot proteins (3 in 3 organisms):
- Bacillus acidopullulyticus: P32818
- Bacillus licheniformis: blmA (Q04977)
- Geobacillus stearothermophilus (Bacillus stearothermophilus): amyM (P19531)

This is EC 3.2.1.133, glucan 1,4-alpha-maltohydrolase.
Other names: maltogenic alpha-amylase
Class: Hydrolases (EC 3.-.-.-) > Glycosylases (EC 3.2.-.-) > Glycosidases, i.e. enzymes hydrolyzing O- and S-glycosyl compounds (EC 3.2.1.-)
Comments:
- Acts on starch and related polysaccharides and oligosaccharides.
- The product is alpha-maltose; cf. EC 3.2.1.2.
